NAC053 regulon
Arabidopsis thaliana, AGRIS AtRegNet

Regulator gene: AT3G10500, NAC domain containing protein 53

Targets (1):
- IRX6 (AT5G15630), COBRA-like extracellular glycosyl-phosphatidyl inositol-anchored protein family: direct, Taylor-Teeples et al. 2014, PMID 25533953
